Relations of Homo sapiens SYT9 in Comparative Toxicogenomics Database, through Pathway Commons
Pathway Commons computed the links between genes from records about chemicals. Many just mean that two genes share a chemical or a treatment in the cited papers.

SYT9 has its expression controlled by NOG [PMID 27188386].
SYT9 is affected by 8-Br-cAMP [PMID 22079614]; CGP 52608 [PMID 28238834]; N(alpha)-methyl-L-tryptophan [PMID 31054353]; O-methyleugenol [PMID 32234424]; aflatoxin B1 [PMID 20106945, 27153756, 30157460]; aldehyde [PMID 25014914]; all-trans-retinoic acid [PMID 26972010]; benzo[a]pyrene [PMID 27901495, 32234424]; bisphenol A [PMID 31601247]; butanal [PMID 26079696]; cyclosporin A [PMID 20106945]; dorsomorphin [PMID 27188386]; doxorubicin [PMID 29803840]; entinostat [PMID 27188386]; ethylparaben [PMID 37690743]; fulvestrant [PMID 31601247]; mercury dibromide [PMID 26272509, 27188386]; methylmercury chloride [PMID 28001369]; niclosamide [PMID 36318118]; p-chloromercuribenzoic acid [PMID 26272509, 27188386]; pentanal [PMID 26079696]; phenylmercury acetate [PMID 26272509, 27188386]; propanal [PMID 26079696]; sunitinib [PMID 31533062]; trichostatin A [PMID 24935251].
SYT9 is affected by triclosan [PMID 30510588]; valproic acid [PMID 23179753, 28001369].
SYT9 is in a complex with RORA.